Ubiquinone biosynthesis in Chelativorans sp. (strain BNC1)

Class: Cofactor biosynthesis

Member: Ubiquinone biosynthesis O-methyltransferase, gene ubiG (Meso_3002), UniProt Q11E01, EC 2.1.1.222, 2.1.1.64
  a 3-demethylubiquinol + S-adenosyl-L-methionine = a ubiquinol + S-adenosyl-L-homocysteine + H(+) [RHEA:44380]
  a 3-(all-trans-polyprenyl)benzene-1,2-diol + S-adenosyl-L-methionine = a 2-methoxy-6-(all-trans-polyprenyl)phenol + S-adenosyl-L-homocysteine + H(+) [RHEA:31411]
  Evidence for the pathway: by sequence model
